MNXR192240: reaction in the MetaNetX namespace

Reaction: (S)-Autumnaline + H(+) + O2 + NADPH = NADP(+) + Isoandrocymbine + 2 H2O
Mass and charge balanced.
Compounds:
- (S)-Autumnaline (MNXM13767; chebi:80672), C21H27NO5, charge 0, SMILES COC1=C(O)C=C2C(=C1)CCN(C)[C@H]2CCC1=CC(OC)=C(OC)C(O)=C1
- H(+) (MNXM1; mnx:PROTON), H, charge 1, SMILES [H+]
- O2 (MNXM735438; chebi:15379), O2, charge 0, SMILES O=O
- NADPH (MNXM738702; chebi:57783), C21H26N7O17P3, charge -4, SMILES NC(=O)C1=CN([C@@H]2O[C@H](COP(=O)([O-])OP(=O)([O-])OC[C@H]3O[C@@H](N4C=NC5=C4N=CN=C5N)[C@H](OP(=O)([O-])[O-])[C@@H]3O)[C@@H](O)[C@H]2O)C=CC1
- NADP(+) (MNXM5; chebi:58349), C21H25N7O17P3, charge -3, SMILES NC(=O)C1=CC=C[N+]([C@@H]2O[C@H](COP(=O)([O-])OP(=O)([O-])OC[C@H]3O[C@@H](N4C=NC5=C4N=CN=C5N)[C@H](OP(=O)([O-])[O-])[C@@H]3O)[C@@H](O)[C@H]2O)=C1
- Isoandrocymbine (MNXM91210; chebi:80673), C21H25NO5, charge 0, SMILES COC1=C[C@@]23CCN(C)[C@@H](CCC4=C2C(OC)=C(OC)C(O)=C4)C3=CC1=O
- H2O (WATER; mnx:WATER), H2O, charge 0, SMILES [H]O[H]
EC numbers: 1.14.21.-

The same reaction in each source database:
- KEGG R08448: (S)-Autumnaline + NADPH + Oxygen + H+ <=> Isoandrocymbine + NADP+ + 2 H2O
- ModelSEED rxn46918: NADPH + O2 + H+ + (S)-Autumnaline = 2 H2O + NADP + (S)-isoandrocymbine
